A KEGG ortholog group

Reactions catalysed:
- ATP + L-Leucine + tRNA(Leu) <=> AMP + Diphosphate + L-Leucyl-tRNA (R03657)

Pathways:
- Aminoacyl-tRNA biosynthesis (map00970)

Diseases:
- Infantile liver failure (H01367)
- Perrault syndrome (H02095)
- Hydrops, lactic acidosis, and sideroblastic anemia (H02841)

Functional classification:
- KEGG Orthology (KO) > Brite Hierarchies > Protein families: metabolism > Amino acid related enzymes
- KEGG Orthology (KO) > Brite Hierarchies > Protein families: genetic information processing > Transfer RNA biogenesis
- KEGG Orthology (KO) > Brite Hierarchies > Protein families: genetic information processing > Mitochondrial biogenesis
- Enzymes > 6. Ligases > 6.1  Forming carbon-oxygen bonds > 6.1.1  Ligases forming aminoacyl-tRNA and related compounds > 6.1.1.4  leucine---tRNA ligase
- Amino acid related enzymes > Aminoacyl-tRNA synthetase > Class I (U)
- Transfer RNA biogenesis > Eukaryotic type > Aminoacyl-tRNA synthetases (AARSs) > Multi-aminoacyl-tRNA synthetase complex (MSC)
- Transfer RNA biogenesis > Prokaryotic type > Aminoacyl-tRNA synthetases (AARSs) > Multi-aminoacyl-tRNA synthetase complex (MSC)
- Mitochondrial biogenesis > Mitochondrial DNA transcription, translation, and replication factors > Mitochondrial transcription and translation factors > Other mitochondrial DNA transcription and translation factors
- Aminoacyl-tRNA synthetases [br01613.html] > Aminoacyl-tRNA synthetases in prokaryotes and eukaryotes

The ortholog described above: leucyl-tRNA synthetase
KEGG ortholog K01869
Symbol: LARS, leuS
EC: 6.1.1.4

Genes in model organisms:
- Homo sapiens (human): LARS2, LARS1
- Mus musculus (house mouse): Lars2, Lars1
- Drosophila melanogaster (fruit fly): LeuRS, LeuRS-m
- Caenorhabditis elegans (nematode): lars-1, lars-2
- Saccharomyces cerevisiae (budding yeast): NAM2, CDC60
- Arabidopsis thaliana (thale cress): AT1G09620, EMB2369
- Escherichia coli K-12 MG1655: leuS
- Bacillus subtilis subsp. subtilis 168: leuS
- Rattus norvegicus (rat): Lars1, Lars2
- Danio rerio (zebrafish): lars2, lars1b
- Schizosaccharomyces pombe (fission yeast): lrs1, SPOM_SPAC4G8.09
- Oryza sativa japonica (Japanese rice): 4326033, 4346920, 4347497
- Mycobacterium tuberculosis H37Rv: leuS
- Pseudomonas aeruginosa PAO1: leuS
- Synechocystis sp. PCC 6803: leuS

Cross-references:
- COG: COG0495
- GO: 0004823

References:
- Park SG et al. Aminoacyl tRNA synthetases and their connections to disease. Proc Natl Acad Sci U S A 105:11043-9 (2008) doi:10.1073/pnas.0802862105
- Ling J et al. Aminoacyl-tRNA synthesis and translational quality control. Annu Rev Microbiol 63:61-78 (2009) doi:10.1146/annurev.micro.091208.073210
